CellML model, repository flaviusb/saucerman-figures: Modelling Beta-adrenergic Control of Cardiac Myocyte Contractility in Silico

Publication: PMID 12972422

This CellML version of the Saucerman and McCulloch 2003 model is a translation of Jeff Saucerman's original MATLAB code. It doesn't run in COR due to the presence of differential algebraic equations (DAEs). It doesn't run in OpenCell either - but by exporting the CellML to MATLAB using OpenCell and then running the MATLAB output the model does recreate the results of the original published model. Use of additional RDF intial condition hints allow this version to run to recreate the published results using the latest CellML API with IDA solvers. Units require further correction and we are continuting to work on this model.
ABSTRACT: The beta-adrenergic signaling pathway regulates cardiac myocyte contractility through a combination of feedforward and feedback mechanisms. We used systems analysis to investigate how the components and topology of this signaling network permit neurohormonal control of excitation-contraction coupling in the rat ventricular myocyte. A kinetic model integrating beta-adrenergic signaling with excitation-contraction coupling was formulated, and each subsystem was validated with independent biochemical and physiological measurements. Model analysis was used to investigate quantitatively the effects of specific molecular perturbations. 3-Fold overexpression of adenylyl cyclase in the model allowed an 85% higher rate of cyclic AMP synthesis than an equivalent overexpression of beta 1-adrenergic receptor, and manipulating the affinity of Gs alpha for adenylyl cyclase was a more potent regulator of cyclic AMP production. The model predicted that less than 40% of adenylyl cyclase molecules may be stimulated under maximal receptor activation, and an experimental protocol is suggested for validating this prediction. The model also predicted that the endogenous heat-stable protein kinase inhibitor may enhance basal cyclic AMP buffering by 68% and increasing the apparent Hill coefficient of protein kinase A activation from 1.0 to 2.0. Finally, phosphorylation of the L-type calcium channel and phospholamban were found sufficient to predict the dominant changes in myocyte contractility, including a 2.6x increase in systolic calcium (inotropy) and a 28% decrease in calcium half-relaxation time (lusitropy). By performing systems analysis, the consequences of molecular perturbations in the beta-adrenergic signaling network may be understood within the context of integrative cellular physiology.
The original paper reference is cited below:
Modeling beta-adrenergic control of cardiac myocyte contractility in silico , Jeffrey J. Saucerman, Laurence L. Brunton, Anushka P. Michailova, and Andrew D. McCulloch, 2003, Journal of Biological Chemistry, 48, 47997-48003. PubMed ID: 12972422

Component environment
  values: protocol = 0
Component b1_AR_Gs_parameters
  values: L_totmax = 1 uM, sum_b1_AR = 0.0132 uM, Gs_tot = 3.83 uM, Kl = 0.285 uM, Kr = 0.062 uM, Kc = 33 uM, k_bar_kp = 0.0011 per sec, k_bar_km = 0.0022 per sec, k_p_kap = 0.0036 per uM per sec, k_p_kam = 0.0022 per sec, k_g_act = 16 per sec, k_hyd = 0.8 per sec, k_reassoc = 1210 per uM per sec
Component cAMP_parameters
  values: AC_tot = 0.0497 uM, ATP = 5000 uM, PDE_tot = 0.0389 uM, IBMX_tot = 0 uM, Fsk_tot = 0 uM, k_ac_basal = 0.2 per sec, k_ac_gsa = 8.5 per sec, k_ac_fsk = 7.3 per sec, k_pde = 5 per sec, Km_basal = 1030 uM, Km_gsa = 315 uM, Km_fsk = 860 uM, Km_pde = 1.3 uM, K_gsa = 0.4 uM, K_fsk = 44 uM, Ki_ibmx = 30 uM
Component PKA_parameters
  values: PKAI_tot = 0.59 uM, PKAII_tot = 0.025 uM, PKI_tot = 0.18 uM, K_a = 9.14 uM, K_b = 1.64 uM, K_d = 4.375 uM, Ki_pki = 0.0002 uM
Component PLB_parameters
  values: PLB_tot = 106 uM, PP1_tot = 0.89 uM, Inhib1_tot = 0.3 uM, k_pka_plb = 54 per sec, Km_pka_plb = 21 uM, k_pp1_plb = 8.5 per sec, Km_pp1_plb = 7 uM, k_pka_i1 = 60 per sec, Km_pka_i1 = 1 uM, Vmax_pp2a_i1 = 14 uM per sec, Km_pp2a_i1 = 1 uM, Ki_inhib1 = 0.001 uM
Component LCC_parameters
  values: epsilon = 10, LCC_tot = 0.025 uM, PP1_lcc_tot = 0.025 uM, PP2A_lcc_tot = 0.025 uM, k_pka_lcc = 54 per sec, Km_pka_lcc = 21 uM, k_pp1_lcc = 8.52 per sec, Km_pp1_lcc = 3 uM, k_pp2a_lcc = 10.1 per sec, Km_pp2a_lcc = 3 uM
Component EC_Coupling_Parameters
  values: V_myo = 2.08e-05 uL, V_nsr = 9.88e-07 uL, V_jsr = 9.3e-08 uL, A_Cap = 0.0001534 cm2, Temp = 310 kelvin, Na_ext = 140 mM, K_ext = 5.4 mM, Ca_ext = 1.8 mM, G_Na = 8 mS per uF, G_to = 0.35 mS per uF, G_ss = 0.07 mS per uF, G_Ki_bar = 0.24 mS per uF, G_Kp = 0.008 mS per uF, f = 300 per sec, g = 2000 per sec, gamma_o = 5187.5 per mM per sec, omega = 10 per sec, p_Ca = 1.7469e-08 cm per sec, p_K = 3.234e-11 cm per sec, N_lcc = 300000, I_Ca05 = -0.458 uA per uF, k_NaCa = 1483 uA per uF, Km_Na = 87.5 mM, Km_Ca = 1.38 mM, k_sat = 0.1, eta = 0.35, I_bar_NaK = 1.1 uA per uF, Km_Nai = 10 mM, Km_Ko = 1.5 mM, I_bar_PCa = 1.15 uA per uF, Km_PCa = 0.0005 mM, G_CaB = 0.0028 uA per uF, G_NaB = 0.00118 uA per uF, Pns = 0, Km_NS = 0.0012 mM, I_up_bar = 4.7 mM per sec, Km_up0 = 0.0003 mM, NSR_bar = 15 mM, tau_on = 0.002 second, tau_off = 0.002 second, G_max_rel = 60000 mM per sec, d_Cai_th = 0.00018 mM, Km_rel = 0.0008 mM, CSQN_th = 8.75 mM, CSQN_bar = 15 mM, Km_CSQN = 0.8 mM, tau_tr = 0.00057 second, TRPN_bar = 0.07 mM, CMDN_bar = 0.05 mM, INDO_bar = 0.07 mM, Km_TRPN = 0.0005128 mM, Km_CMDN = 0.00238 mM, Km_INDO = 0.000844 mM
Component b1_AR_module
  values: b1_AR_tot = 0.01205 uM, b1_AR_d = 0 uM, b1_AR_p = 0.001154 uM, Gs_agtp_tot = 0.02505 uM, Gs_agdp = 0.0006446 uM, Gs_bg = 0.02569 uM
  LR = L * R / Kl
  LRG = LR * Gs / Kr
  RG = R * Gs / Kc
  BARK_DESENS = k_bar_kp * (LR + LRG)
  BARK_RESENS = k_bar_km * b1_AR_d
  PKA_DESENS = k_p_kap * PKAC_I * b1_AR_tot
  PKA_RESENS = k_p_kam * b1_AR_p
  G_ACT = k_g_act * (RG + LRG)
  HYD = k_hyd * Gs_agtp_tot
  REASSOC = k_reassoc * Gs_agdp * Gs_bg
  L = L_totmax - LR - LRG
  R = b1_AR_tot - LR - LRG - RG
  Gs = Gs_tot - LRG - RG
  d(b1_AR_tot)/dtime = BARK_RESENS - BARK_DESENS + PKA_RESENS - PKA_DESENS
  d(b1_AR_d)/dtime = BARK_DESENS - BARK_RESENS
  d(b1_AR_p)/dtime = PKA_DESENS - PKA_RESENS
  d(Gs_agtp_tot)/dtime = G_ACT - HYD
  d(Gs_agdp)/dtime = HYD - REASSOC
  d(Gs_bg)/dtime = G_ACT - REASSOC
Component cAMP_module
  values: cAMP_tot = 0.8453 uM
  Gsa_GTP_AC = Gsa_GTP * AC / K_gsa
  Fsk_AC = Fsk * AC / K_fsk
  AC_ACT_BASAL = k_ac_basal * AC * ATP / (Km_basal + ATP)
  AC_ACT_GSA = k_ac_gsa * Gsa_GTP_AC * ATP / (Km_gsa + ATP)
  AC_ACT_FSK = k_ac_fsk * Fsk_AC * ATP / (Km_fsk + ATP)
  PDE_ACT = k_pde * PDE * cAMP / (Km_pde + cAMP)
  PDE_IBMX = PDE * IBMX / Ki_ibmx
  Gsa_GTP = Gs_agtp_tot - Gsa_GTP_AC
  Fsk = Fsk_tot - Fsk_AC
  AC = AC_tot - Gsa_GTP_AC
  PDE = PDE_tot - PDE_IBMX
  IBMX = IBMX_tot - PDE_IBMX
  d(cAMP_tot)/dtime = AC_ACT_BASAL + AC_ACT_GSA + AC_ACT_FSK - PDE_ACT
Component PKA_module
  PKI = PKI_tot * Ki_pki / (Ki_pki + PKAC_I + PKAC_II)
  A2RC_I = PKAC_I / K_d * PKAC_I * (1 + PKI / Ki_pki)
  A2R_I = PKAC_I * (1 + PKI / Ki_pki)
  A2RC_II = PKAC_II / K_d * PKAC_II * (1 + PKI / Ki_pki)
  A2R_II = PKAC_II * (1 + PKI / Ki_pki)
  ARC_I = K_a / cAMP * A2RC_I
  ARC_II = K_a / cAMP * A2RC_II
  PKA_temp = K_a * K_b / K_d + K_a * cAMP / K_d + cAMP^2 / K_d
  cAMP = cAMP_tot - (ARC_I + 2 * A2RC_I + 2 * A2R_I) - (ARC_II + 2 * A2RC_II + 2 * A2R_II)
  0 = 2 * PKAI_tot * cAMP^2 - PKAC_I * (1 + PKI / Ki_pki) * (PKA_temp * PKAC_I + cAMP^2)
  0 = 2 * PKAII_tot * cAMP^2 - PKAC_II * (1 + PKI / Ki_pki) * (PKA_temp * PKAC_II + cAMP^2)
Component PLB_module
  values: PLB_p = 4.105 uM, Inhib1p_tot = 0.0526 uM
  PLB = PLB_tot - PLB_p
  PLB_PHOSPH = k_pka_plb * PKAC_I * PLB / (Km_pka_plb + PLB)
  PLB_DEPHOSPH = k_pp1_plb * PP1 * PLB_p / (Km_pp1_plb + PLB_p)
  Inhib1 = Inhib1_tot - Inhib1p_tot
  Inhib1p_PP1 = Inhib1p * PP1 / Ki_inhib1
  Inhib1_PHOSPH = k_pka_i1 * PKAC_I * Inhib1 / (Km_pka_i1 + Inhib1)
  Inhib1_DEPHOSPH = Vmax_pp2a_i1 * Inhib1p_tot / (Km_pp2a_i1 + Inhib1p_tot)
  d(PLB_p)/dtime = PLB_PHOSPH - PLB_DEPHOSPH
  d(Inhib1p_tot)/dtime = Inhib1_PHOSPH - Inhib1_DEPHOSPH
  Inhib1p = Inhib1p_tot - Inhib1p_PP1
  PP1 = PP1_tot - Inhib1p_PP1
  frac_PLB_p = PLB_p / PLB_tot
  frac_PLB = PLB / PLB_tot
  frac_PLB_o = 0.9613
Component LCC_module
  values: LCCa_p = 0.005103 uM, LCCb_p = 0.005841 uM
  LCCa = LCC_tot - LCCa_p
  LCCa_PHOSPH = epsilon * k_pka_lcc * PKAC_II * LCCa / (Km_pka_lcc + epsilon * LCCa)
  LCCa_DEPHOSPH = epsilon * k_pp2a_lcc * PP2A_lcc_tot * LCCa_p / (Km_pp2a_lcc + epsilon * LCCa_p)
  LCCb = LCC_tot - LCCb_p
  LCCb_PHOSPH = epsilon * k_pka_lcc * PKAC_II * LCCb / (Km_pka_lcc + epsilon * LCCb)
  LCCb_DEPHOSPH = epsilon * k_pp1_lcc * PP1_lcc_tot * LCCb_p / (Km_pp1_lcc + epsilon * LCCb_p)
  d(LCCa_p)/dtime = LCCa_PHOSPH - LCCa_DEPHOSPH
  d(LCCb_p)/dtime = LCCb_PHOSPH - LCCb_DEPHOSPH
  frac_LCCa_p = LCCa_p / LCC_tot
  frac_LCCa_po = 0.2041
  frac_LCCb_p = LCCb_p / LCC_tot
  frac_LCCb_po = 0.2336
Component Nernst_Potentials
  values: R = 8314 joules per mole kelvin, Frdy = 96485 coulombs per mole, z_Na = 1, z_K = 1, z_Ca = 2
  FoRT = Frdy / R / Temp
  E_Na = 1 / (FoRT * z_Na) * ln(Na_ext / Na_i)
  E_K = 1 / (FoRT * z_K) * ln(K_ext / K_i)
  E_Ca = 1 / (FoRT * z_Ca) * ln(Ca_ext / Ca_i)
  E_Cl = -40
Component Fast_Na_Current
  values: m = 0.0014, h = 0.99, j = 0.99
  am = 0.32 * (V_m + 47.13) / (1 - exp((-0.1) * (V_m + 47.13)))
  bm = 0.08 * exp((-V_m) / 11)
  ah = {0 if V_m >= -40; otherwise 0.135 * exp((80 + V_m) / (-6.8))}
  aj = {0 if V_m >= -40; otherwise ((-127140) * exp(0.2444 * V_m) - 3.474e-05 * exp((-0.04391) * V_m)) * (V_m + 37.78) / (1 + exp(0.311 * (V_m + 79.23)))}
  bh = {1 / (0.13 * (1 + exp((-(V_m + 10.66)) / 11.1))) if V_m >= -40; otherwise 3.56 * exp(0.079 * V_m) + 310000 * exp(0.35 * V_m)}
  bj = {0.3 * exp((-2.575e-07) * V_m) / (1 + exp((-0.1) * (V_m + 32))) if V_m >= -40; otherwise 0.1212 * exp((-0.01052) * V_m) / (1 + exp((-0.1378) * (V_m + 40.14)))}
  d(m)/dtime = 1000 * (am * (1 - m) - bm * m)
  d(h)/dtime = 1000 * (ah * (1 - h) - bh * h)
  d(j)/dtime = 1000 * (aj * (1 - j) - bj * j)
  I_Na = G_Na * m^3 * h * j * (V_m - E_Na)
Component L_Type_Calcium_Current
  values: v = 0, w = 0, x = 0.13, y = 0.96, z = 0.92
  a_lcc = 400 * exp((V_m + 2) / 10)
  b_lcc = 50 * exp((-1) * (V_m + 2) / 13)
  f_lcc = f * (0.375 * frac_LCCa_p / frac_LCCa_po + 0.625)
  y_lcc_inf = 1 / (1 + exp((V_m + 55) / 7.5)) + 0.1 / (1 + exp((-V_m + 21) / 6))
  tau_y_lcc = 0.02 + 0.3 / (1 + exp((V_m + 30) / 9.5))
  gamma = gamma_o * Ca_i
  v_gamma = gamma * ((1 - v)^4 + 2 * v * (1 - v)^3 + 4 * v^2 * (1 - v)^2 + 8 * v^3 * (1 - v) + 16 * v^4 * (1 - f_lcc / g))
  v_omega = omega * ((1 - w)^4 + 0.5 * w * (1 - w)^3 + 0.25 * w^2 * (1 - w)^2 + 0.125 * w^3 * (1 - w) + 0.0625 * w^4)
  d(v)/dtime = a_lcc * (1 - v) - b_lcc * v
  d(w)/dtime = 2 * a_lcc * (1 - w) - b_lcc / 2 * w
  d(x)/dtime = f_lcc * (1 - x) - g * x
  d(y)/dtime = (y_lcc_inf - y) / tau_y_lcc
  d(z)/dtime = v_omega * (1 - z) - v_gamma * z
  i_bar_Ca = p_Ca * 4 * V_m * Frdy * FoRT * (0.001 * exp(2 * V_m * FoRT) - 0.341 * Ca_ext) / (exp(2 * V_m * FoRT) - 1)
  i_bar_K = p_K * V_m * Frdy * FoRT * (K_i * exp(V_m * FoRT) - K_ext) / (exp(V_m * FoRT) - 1)
  f_avail = 0.5 * (0.4 * frac_LCCb_p / frac_LCCb_po + 0.6)
  I_Ca = i_bar_Ca * N_lcc * f_avail * v^4 * x * y * z
  I_CaK = i_bar_K / (1 + I_Ca / I_Ca05) * N_lcc * f_avail * v^4 * x * y * z
  I_Ca_tot = I_Ca + I_CaK
Component Transient_Outward_K_Current
  values: r_to = 0.0014, s_to = 1, ss_to = 0.613
  r_toss = 1 / (1 + exp((V_m + 10.6) / (-11.42)))
  s_toss = 1 / (1 + exp((V_m + 43.5) / 6.8841))
  tau_r_to = 1 / (45.16 * exp(0.03577 * (V_m + 50)) + 98.9 * exp((-0.1) * (V_m + 38)))
  tau_s_to = 0.35 * exp((-1) * ((V_m + 70) / 15)^2) + 0.035
  tau_ss_to = 3.7 * exp((-1) * ((V_m + 70) / 30)^2) + 0.035
  d(r_to)/dtime = (r_toss - r_to) / tau_r_to
  d(s_to)/dtime = (s_toss - s_to) / tau_s_to
  d(ss_to)/dtime = (s_toss - ss_to) / tau_ss_to
  I_to = G_to * r_to * (0.886 * s_to + 0.114 * ss_to) * (V_m - E_K)
Component Steady_State_K_Current
  values: r_ss = 0.198, s_ss = 0.43
  r_ss_inf = 1 / (1 + exp((V_m + 11.5) / (-11.82)))
  tau_r_ss = 10 / (45.16 * exp(0.03577 * (V_m + 50)) + 98.9 * exp((-0.1) * (V_m + 38)))
  s_ss_inf = 1 / (1 + exp((V_m + 87.5) / 10.3))
  tau_s_ss = 2.1
  d(r_ss)/dtime = (r_ss_inf - r_ss) / tau_r_ss
  d(s_ss)/dtime = (s_ss_inf - s_ss) / tau_s_ss
  I_ss = G_ss * r_ss * s_ss * (V_m - E_K)
Component Time_Independent_K_Current
  a_Ki = 1.02 / (1 + exp(0.2385 * (V_m - E_K - 59.215)))
  b_Ki = (0.49124 * exp(0.08032 * (V_m + 5.476 - E_K)) + exp(0.06175 * (V_m - E_K - 594.31))) / (1 + exp((-0.5143) * (V_m - E_K + 4.753)))
  Ki_ss = a_Ki / (a_Ki + b_Ki)
  I_Ki = G_Ki_bar * sqrt(K_ext / 5.4) * Ki_ss * (V_m - E_K)
Component Plateau_K_Current
  Kp = 1 / (1 + exp((7.488 - V_m) / 5.98))
  I_Kp = G_Kp * Kp * (V_m - E_K)
Component Na_Ca_Exchanger_Current
  s4 = exp(eta * V_m * FoRT) * Na_i^3 * Ca_ext
  s5 = exp((eta - 1) * V_m * FoRT) * Na_ext^3 * Ca_i
  I_NCX = k_NaCa / ((Km_Na^3 + Na_ext^3) * (Km_Ca + Ca_ext) * (1 + k_sat * exp((eta - 1) * V_m * FoRT))) * (s4 - s5)
Component Na_K_Pump_Current
  sigma = (exp(Na_ext / 67.3) - 1) / 7
  f_NaK = 1 / (1 + 0.1245 * exp((-0.1) * V_m * FoRT) + 0.0365 * sigma * exp((-V_m) * FoRT))
  I_NaK = I_bar_NaK * f_NaK / (1 + (Km_Nai / Na_i)^1.5) * K_ext / (K_ext + Km_Ko)
Component Sarcolemmal_Ca_Pump_Current
  I_PCa = I_bar_PCa * Ca_i / (Km_PCa + Ca_i)
Component Ca_Background_Current
  I_CaB = G_CaB * (V_m - E_Ca)
Component Na_Background_Current
  I_NaB = G_NaB * (V_m - E_Na)
Component Total_Membrane_Currents
  I_Na_tot = I_Na + I_NaB + 3 * I_NCX + 3 * I_NaK
  I_K_tot = I_to + I_ss + I_Ki + I_Kp - 2 * I_NaK + I_CaK
  I_Ca_tot = I_Ca + I_CaB + I_PCa - 2 * I_NCX
Component Calcium_Induced_Calcium_Release
  t_rel = trel + 0.002
  ryr_on = 1 - exp((-t_rel) / tau_on)
  ryr_off = exp((-t_rel) / tau_off)
  g_rel = G_max_rel / (1 + exp((I_Ca_tot + 5) / 0.9))
  I_rel = g_rel * ryr_on * ryr_off * (Ca_jsr - Ca_i)
Component Other_SR_Fluxes_and_Concentrations
  values: Ca_nsr = 1.92 mM, Ca_jsr = 1.92 mM
  Km_up = Km_up0 * (1 + 2 * frac_PLB) / (1 + 2 * frac_PLB_o)
  I_up = I_up_bar * Ca_i^2 / (Km_up^2 + Ca_i^2)
  I_leak = I_up_bar * Ca_nsr / NSR_bar
  I_tr = (Ca_nsr - Ca_jsr) / tau_tr
  B_jsr = 1 / (1 + CSQN_bar * Km_CSQN / (Km_CSQN + Ca_jsr)^2)
  d(Ca_nsr)/dtime = I_up - I_leak - I_tr * V_jsr / V_nsr
  d(Ca_jsr)/dtime = B_jsr * (I_tr - I_rel)
  SR_content = 1000 * ((Ca_jsr + Ca_jsr / B_jsr) * V_jsr / V_myo + Ca_nsr * V_nsr / V_myo)
Component Cytoplasmic_Calcium_Buffering
  b_trpn = TRPN_bar * Km_TRPN / (Km_TRPN + Ca_i)^2
  b_cmdn = CMDN_bar * Km_CMDN / (Km_CMDN + Ca_i)^2
  b_indo = INDO_bar * Km_INDO / (Km_INDO + Ca_i)^2
  B_myo = 1 / (1 + b_cmdn + b_trpn + b_trpn + b_indo)
Component Ion_Concentrations_and_Membrane_Potential
  values: Na_i = 16 mM, K_i = 145 mM, Ca_i = 0.000158 mM, V_m = -85.66 mV, trel = 0.9 second, V_hold = -40 mV, V_test = -10 mV, R_clamp = 0.02
  V_clamp = {V_test if time > 59.1 and time < 59.5; otherwise V_hold}
  I_app = {0 if protocol = 0; I_pace if protocol = 1; otherwise (V_clamp - V_m) / 0.02}
  d(Na_i)/dtime = (-1000) * I_Na_tot * A_Cap / (V_myo * z_Na * Frdy)
  d(K_i)/dtime = (-1000) * I_K_tot * A_Cap / (V_myo * z_K * Frdy)
  d(Ca_i)/dtime = (-B_myo) * (1000 * I_Ca_tot * A_Cap / (V_myo * z_Ca * Frdy) + (I_up - I_leak) * V_nsr / V_myo - I_rel * V_jsr / V_myo)
  d(V_m)/dtime = (-1000) * (I_Ca_tot + I_K_tot + I_Na_tot - I_app)
  d(trel)/dtime = {1 - 10000 * trel if (-1000) * (I_Ca_tot + I_K_tot + I_Na_tot - I_app) > 30000; otherwise 1}
  I_pace = {10 if rem(time + 0.9, 1) < 0.005; otherwise 0}